Advanced Glycation End Products: New Clinical and Molecular Perspectives
Advanced Glycation End Products: New Clinical and Molecular Perspectives. Juan Salazar, et al. Int J Environ Res Public Health. 2021 Jul;18(14):7236. PMC8306599, F4

AGEs in diabetic cardiomyopathy. The effect of the AGEs in diabetic cardiomyopathy arises through diverse mechanisms: (a) accumulation in the extracellular matrix of cardiac tissue due to the interaction with structural proteins, inducing reticulation between collagen fibers and laminin and decreasing the elastic properties of the cardiac tissue. (b) Activation of the AGE–RAGE pathway by the induction of TGF-β and other proinflammatory cytokines that allow the proliferation of fibroblasts conducive to myocardial hypertrophy. (c) Activation of the AGE–RAGE pathway and ionic imbalance due to inhibition of the SIRT1/NAD+ pathway, disturbing the function of the Na++/K+ ATPase. (d) Overstimulation of the RyR, generating irregular modifications of the Ca++ levels, favoring its exit and causing an alteration of the cardiac cycle that advances to diastolic dysfunction. Ca++: calcium, K+: potassium, Na++: sodium, TGF-β1: transforming growth factor β, and RyR: ryanodine receptors.
